Pyrrobutamine H1-Antihistamine Action (SMP0062887, PW063844)

Organism: Homo sapiens
Category: Metabolite Pathway / Drug Action

Summary:
Pyrrobutamine is an H1-antihistamine. H1-antihistamines interfere with the agonist action of histamine at the H1 receptor and are administered to attenuate inflammatory process in order to treat conditions such as allergic rhinitis, allergic conjunctivitis, and urticaria. Reducing the activity of the NF-κB immune response transcription factor through the phospholipase C and the phosphatidylinositol (PIP2) signalling pathways also decreases antigen presentation and the expression of pro-inflammatory cytokines, cell adhesion molecules, and chemotactic factors. Furthermore, lowering calcium ion concentration leads to increased mast cell stability which reduces further histamine release. First-generation antihistamines readily cross the blood-brain barrier and cause sedation and other adverse central nervous system (CNS) effects (e.g. nervousness and insomnia). Second-generation antihistamines are more selective for H1-receptors of the peripheral nervous system (PNS) and do not cross the blood-brain barrier. Consequently, these newer drugs elicit fewer adverse drug reactions.

Steps:
1. Transport: Calcium [Endoplasmic Reticulum] => Calcium [Cytoplasm]; transporter: Inositol 1,4,5-trisphosphate receptor type 1 (ITPR1)
2. Histamine H1 receptor (Homo sapiens)_Gαq (Homo sapiens)_Guanosine diphosphate_Gβγ (Homo sapiens) (HRH1, GNAQ, GNB1, GNG2) => Histamine_Histamine H1 receptor (Homo sapiens) (HRH1) + Guanosine triphosphate_Gαq (Homo sapiens) (GNAQ) + Gβγ (GNB1, GNG2); in Cell Membrane
3. Water + phosphatidylinositol 4,5-bisphosphate => 1,2-diacyl-sn-glycerol + Inositol 1,4,5-trisphosphate; enzyme: 1-phosphatidylinositol 4,5-bisphosphate phosphodiesterase beta-1 (PLCB1); in Cell Membrane

Regulation:
[Guanosine triphosphate:Gαq] activates (+) Phospholipase C, beta 1
Histamine activates (+) [Histamine H1 receptor:Gαq:Guanosine diphosphate:Gβγ]
1,2-Diacyl-sn-glycerol activates (+) protein kinase C beta
Inositol 1,4,5-trisphosphate activates (+) Inositol 1,4,5-trisphosphate receptor type 1 (ITPR1)
protein kinase C beta activates (+) Nuclear factor NF-kappa-B p105 subunit (NFKB1)
Calcium activates (+) protein kinase C beta
Pyrrobutamine inhibits (-) [Histamine:Histamine H1 receptor]

Linked pathways:
Mast Cells Release Histamine via Histamine

Proteins:
Gβ (GNB1, P62873); Protein kinase C beta type (PRKCB, P05771); Inositol 1,4,5-trisphosphate receptor type 1 (ITPR1, Q14643); Guanine nucleotide-binding protein G(q) subunit alpha (GNAQ, P50148); 1-phosphatidylinositol 4,5-bisphosphate phosphodiesterase beta-1 (PLCB1, Q9NQ66); Gγ (GNG2, P59768); Nuclear factor NF-kappa-B p105 subunit (NFKB1, P19838); Histamine H1 receptor (HRH1, P35367)

Metabolites:
1,2-diacyl-sn-glycerol; Calcium; Guanosine diphosphate; Guanosine triphosphate; Histamine; Inositol 1,4,5-trisphosphate; Pyrrobutamine; Water; phosphatidylinositol 4,5-bisphosphate

References:
PMID 22035879, PMID 7913608, PMID 2174351, PMID 13114796, PMID 11118617, PMID 10760467, PMID 9628581, PMID 27108799, PMID 3095147, PMID 16710414, PMID 10833460, PMID 17974005